# The TMEM45A (TMEM45A) Family (TC 8.A.253)

Transporter Classification Database family. Class 8: Accessory Factors Involved in Transport; subclass 8.A: Auxiliary transport proteins.

The TMEM45A (TMEM45A) Family Human TMEM45A has been implicated in several disease states and several forms of cancer. For example, TMEM45A is essential for hypoxia-induced chemoresistance in breast and liver cancer cells (Flamant et al. 2012), it is involved in renal fibrosis in rats by regulating the Jagged1/Notch pathway (Lan et al. 2020), it plays a role in cancer cell sensitivity to cisplatin (Schmit et al. 2019), as well as inflammatory bowel disease (IBD) and arthritis (Verma et al. 2019) as well as keratoglobus (Weiner et al. 2021), and it regulates the proliferation, migration, and invasion of glioma cells through nuclear factor kappa-B (Zhang et al. 2020).